Kinetic measurements of one enzymatic reaction
Acidianus sp.: carbon disulfide hydrolase (EC 3.13.1.5).
  forward direction; rate law Michaelis-Menten; recombinant; pH 7, 50 °C; concentration(Carbon disulfide) 5e-05 to 0.00066 M, Km(Carbon disulfide) 0.00013 ± 3e-06 M, kcat/Km(Carbon disulfide) 7.3e+06 M^-1 s^-1, Vmax 0.0006667 ± 3.333e-06 mol s^-1 g^-1, kcat 952 s^-1
Acidianus sp.: carbon disulfide hydrolase (EC 3.13.1.5), csh (G0WXL9). Source: Evolution of a new enzyme for carbon disulphide conversion by an acidothermophilic archaeon (PMID 22012399).
  forward direction
  values for wildtype, pH 7.0, 50.0 °C: Km(Carbon disulfide) 0.00013 M, kcat(Carbon disulfide) 952 s^-1, kcat/Km(Carbon disulfide) 7.3e+06 M^-1 s^-1
  values for mutant Phe96Ser, pH 7.0, 50.0 °C: Km(Carbon disulfide) 0.000136 M, kcat/Km(Carbon disulfide) 1.7e+07 M^-1 s^-1
  values for mutant Phe77Ala, pH 7.0, 50.0 °C: Km(Carbon disulfide) 8.5e-05 M, kcat/Km(Carbon disulfide) 1.5e+07 M^-1 s^-1
  values for mutant Gly199Stop, pH 7.0, 50.0 °C: Km(Carbon disulfide) 8.1e-05 M, kcat/Km(Carbon disulfide) 1.4e+07 M^-1 s^-1
Sulfolobus solfataricus: carbon disulfide hydrolase (EC 3.13.1.5).
  forward direction; rate law Michaelis-Menten; recombinant; pH 7, 50 °C; Km(Carbon disulfide) 8.6e-05 ± 5.1e-05 M, concentration(Carbon disulfide) 5e-05 to 0.00066 M, Vmax 0.0016 ± 0.0001667 mol s^-1 g^-1
Also curated for: Sulfolobus solfataricus EC 3.13.1.5 carbon disulfide hydrolase (PMID 22012399).

Reaction: 2 H2O + Carbon disulfide <-> CO2 + 2 Hydrogen sulfide (SABIO-RK)
KEGG Reaction: R10538
MetaNetX Reaction: MNXR113869
Rhea Reaction: 38143 38146 38144 38145
MetaCyc Reaction: RXN-14638